TAS1R3 (taste 1 receptor member 3)
Homo sapiens, OmniPath curated transcription factor targets

Targets, with the resources that list them (1):
- HEBP1 (heme binding protein 1): KEGG
